Ligand: Lta+Ltb
Organism: Mus musculus

Receptors in cell-cell communication lists:
1. Ltbr (Tumor necrosis factor receptor superfamily member 3): listed by CellChatDB v2, LIANA mouse consensus; LT signalling; secreted signaling; PMID 24248355